5-phospho-alpha-D-ribose 1-diphosphate biosynthesis in Vibrio vulnificus (strain CMCP6)

Class: Metabolic intermediate biosynthesis

Sub-pathway: 5-phospho-alpha-D-ribose 1-diphosphate from D-ribose 5-phosphate (route I)
Step 1 of 1: Ribose-phosphate pyrophosphokinase, gene prs (VV1_0257), UniProt Q8DFF5, EC 2.7.6.1
  D-ribose 5-phosphate + ATP = 5-phospho-alpha-D-ribose 1-diphosphate + AMP + H(+) [RHEA:15609]
  Cofactors: Mg(2+)
  Location: Cytoplasm
  Function: Involved in the biosynthesis of the central metabolite phospho-alpha-D-ribosyl-1-pyrophosphate (PRPP) via the transfer of pyrophosphoryl group from ATP to 1-hydroxyl of ribose-5-phosphate (Rib-5-P).
  Evidence for the pathway: by sequence model
